7-Hydroxydodecanoate
KEGG compound C21080

## Reactions
  Dodecanoic acid + [Reduced NADPH---hemoprotein reductase] + Oxygen <=> 7-Hydroxydodecanoate + [Oxidized NADPH---hemoprotein reductase] + H2O (R11054, EC 1.14.14.130, 1.14.13.206)
